MNXR183726: reaction in the MetaNetX namespace

Reaction: a reduced two electron carrier (MNXM36) + Alkannin (MNXM491187) = Deoxyshikonin (MNXM7276) + Acceptor (MNXM8975) + H2O (WATER)
Not balanced or not checked.
Compounds:
- a reduced two electron carrier (MNXM36; metacycM:Donor-H2), H4*, charge 0, SMILES [H][*]([H])([H])[H]
- Alkannin (MNXM491187; chebi:2578), C16H16O5, charge 0, SMILES CC(C)=CC[C@H](O)C1=CC(=O)C2=C(C1=O)C(O)=CC=C2O
- Deoxyshikonin (MNXM7276; chebi:81530), C16H16O4, charge 0, SMILES CC(C)=CCCC1=CC(=O)C2=C(O)C=CC(O)=C2C1=O
- Acceptor (MNXM8975; keggC:C00028)
- H2O (WATER; mnx:WATER), H2O, charge 0, SMILES [H]O[H]

The same reaction in each source database:
- ModelSEED rxn40887: H2O + Deoxyshikonin + Acceptor = Alkannin + Donor-H2
